Organism: Saccharomyces cerevisiae S288C
EC: 2.4.1.259; 2.4.1.261

Reactions catalysed:
(Mannosyl)6-(N-acetylglucosaminyl)2-diphosphodolichol + dolichyl β-D-mannosyl phosphate 	 => (Mannosyl)7-(N-acetylglucosaminyl)2-diphosphodolichol + Dolichol phosphate + Hydrogen Ion
(Mannosyl)8-(N-acetylglucosaminyl)2-diphosphodolichol + dolichyl β-D-mannosyl phosphate 	 => (Mannosyl)9-(N-acetylglucosaminyl)2-diphosphodolichol + Dolichol phosphate + Hydrogen Ion

Function:
Catalyzes the transfer of mannose from Dol-P-Man to lipid-linked oligosaccharides.

Enzyme or complex: Alpha-1,2-mannosyltransferase ALG9 (ALG9, UniProt P53868)